Pathway figure: HYD-PEP06 suppresses hepatocellular carcinoma metastasis, epithelial–mesenchymal transition and cancer stem cell-like properties by inhibiting PI3K/AKT and WNT/Beta-catenin signaling activation
Paper: HYD-PEP06 suppresses hepatocellular carcinoma metastasis, epithelial–mesenchymal transition and cancer stem cell-like properties by inhibiting PI3K/AKT and WNT/β-catenin signaling activation. Wei Tian, et al. Acta Pharm Sin B. 2021 Jun;11(6):1592-1606. PMC8245914, F10
Automatic matches of the figure's words to Homo sapiens gene names (unchecked): CDH1, LRP6, LRP5, CTNNB1, APC, GSK3B

Caption: Mechanism diagram elaborating the underlying mechanism for the antitumor efficacy of HYD-PEP06 on HCC. HYD-PEP06 suppresses HCCLM3 metastasis via inhibiting EMT through suppressing the PI3K/AKT signaling pathway and increases survival time of lung metastasis. HYD-PEP06 attenuated metastasis capability and EMT of hepatocellular CSC-like cells via suppressing the WNT/β-catenin signaling pathway.
